Automatic matches of the figure's words to Homo sapiens gene names (unchecked): PRKAR1A, PRKAR1B, PRKACB, PRKACG, PRKACA, CRTC1, PRKAR2A, PRKAR2B, FLI1, KITLG

Caption: The Greatwall–Endosulfine–PP2A-B55 pathway connects TORC1 with the stability of the Cdk1 inhibitor Sic1 in budding yeast. Sic1 stabilization in poor nutrients requires the phosphorylation of Sic1 promoted by the Mpk1 kinase and by the Rim15–Igo1/2-dependent inactivation of PP2A-Cdc55. S: S-phase. SCF: Skp1–Cul1–F-box protein.
Paper: Coupling TOR to the Cell Cycle by the Greatwall–Endosulfine–PP2A-B55 Pathway. Livia Pérez-Hidalgo, et al. Biomolecules. 2017 Sep;7(3):59. PMC5618240, Figure 2
Pathway figure: Greatwall–Endosulfine–PP2A-B55 pathway connects TORC1 with the stability of the Cdk1 inhibitor Sic1 in budding yeast
